# yybP

Organism: Bacillus subtilis 168
Source: DBTBS 4.1

Genes
Genes Synonyms Direction Genome position Function COG ID
yybP
- 4169166..4169612

 

Operon evidence: Northern blotting; upstream and downstream gene are on the opposite strand
Reference: BSORF

Promoters

No Data

Terminator

Terminator sequence Absolute position Position from stop codon Free energy [kcal/mol] Downstream of
AAAAAGCATCCCGACGCGGGATGCTTTTTGCTTATTCAG
     >>>>>>>>   <<<<<<<<
4169141..4169159
7..25
-14.8
yybP
